pyrazolanthrone
Drosophila melanogaster, Comparative Toxicogenomics Database, MeSH C432165

Effects on cell and tissue processes:
- pyrazolanthrone results in decreased response to paraquat (PMID 31481676)
- [pyrazolanthrone results in decreased response to paraquat] which results in decreased susceptibility to Paraquat (PMID 31481676)
